MNXR113049: UDP-N-acetyl-D-glucosamine:1D-myo-inositol 3-phosphate alpha-D-glycosyltransferase

Reaction: UDP (MNXM1102128) + H(+) (MNXM1) + 1D-myo-inositol 2-acetamido-2-deoxy-alpha-D-glucopyranoside 3-phosphate (MNXM2596) = UDP-N-acetyl-alpha-D-glucosamine (MNXM1104529) + 1D-myo-inositol 3-phosphate (MNXM1364686)
Mass and charge balanced.
Compounds:
- UDP (MNXM1102128; chebi:58223), C9H11N2O12P2, charge -3, SMILES O=C1C=CN([C@@H]2O[C@H](COP(=O)([O-])OP(=O)([O-])[O-])[C@@H](O)[C@H]2O)C(=O)N1
- H(+) (MNXM1; mnx:PROTON), H, charge 1, SMILES [H+]
- 1D-myo-inositol 2-acetamido-2-deoxy-alpha-D-glucopyranoside 3-phosphate (MNXM2596; chebi:58892), C14H24NO14P, charge -2, SMILES CC(=O)N[C@H]1[C@@H](O[C@@H]2[C@H](O)[C@H](OP(=O)([O-])[O-])[C@@H](O)[C@H](O)[C@H]2O)O[C@H](CO)[C@@H](O)[C@@H]1O
- UDP-N-acetyl-alpha-D-glucosamine (MNXM1104529; chebi:57705), C17H25N3O17P2, charge -2, SMILES CC(=O)N[C@H]1[C@@H](OP(=O)([O-])OP(=O)([O-])OC[C@H]2O[C@@H](N3C=CC(=O)NC3=O)[C@H](O)[C@@H]2O)O[C@H](CO)[C@@H](O)[C@@H]1O
- 1D-myo-inositol 3-phosphate (MNXM1364686; chebi:58401), C6H11O9P, charge -2, SMILES O=P([O-])([O-])O[C@@H]1[C@@H](O)[C@H](O)[C@@H](O)[C@H](O)[C@@H]1O
EC numbers: 2.4.1.250 (D-inositol-3-phosphate glycosyltransferase)

The same reaction in each source database:
- KEGG R09634 (UDP-N-acetyl-D-glucosamine:1D-myo-inositol 3-phosphate alpha-D-glycosyltransferase): UDP-N-acetyl-alpha-D-glucosamine + 1D-myo-Inositol 3-phosphate <=> 1-O-(2-Acetamido-2-deoxy-alpha-D-glucopyranosyl)-1D-myo-inositol 3-phosphate + UDP
- MetaCyc RXN-6501: UDP-N-acetyl-alpha-D-glucosamine + 1D-myo-inositol 3-monophosphate => 1-O-(2-acetamido-2-deoxy-alpha-D-glucopyranosyl)-1D-myo-inositol 3-phosphate + UDP + H+
- Rhea 26188: 1D-myo-inositol 3-phosphate + UDP-N-acetyl-alpha-D-glucosamine = 1D-myo-inositol 2-acetamido-2-deoxy-alpha-D-glucopyranoside 3-phosphate + UDP + H(+)
- ModelSEED rxn16478 (UDP-N-acetyl-D-glucosamine:1D-myo-inositol 3-phosphate alpha-D-glycosyltransferase; R09634): UDP-N-acetylglucosamine + Inositol 3-phosphate = UDP + 1-O-(2-Acetamido-2-deoxy-alpha-D-glucopyranosyl)-1D-myo-inositol 3-phosphate
- ModelSEED rxn24165 (D-inositol-3-phosphate glycosyltransferase; MshA; RXN-6501.c; UDP-N-acetyl-D-glucosamine:1D-myo-inositol 3-phosphate alpha-D-glycosyltransferase; mycothiol glycosyltransferases): UDP-N-acetylglucosamine + Inositol 3-phosphate = UDP + 1-O-(2-acetamido-2-deoxy-alpha-D-glucopyranosyl)-D-myo-inositol-3-phosphate
